NQM1 (SGD:S000003275)
Organism: Saccharomyces cerevisiae S288C
Type: Gene Ontology causal activity model

Annotated activities:
- NQM1 acts in cellular response to oxidative stress [PMID 25887987]
- NQM1 has transaldolase activity [PMID 18831051]
Other statements:
- NQM1 (located in nucleus) [PMID 14562095]